Organism: Homo sapiens
Assembly: Heterodimer

Components:
- FOXP4 (Forkhead box protein P4, UniProt Q8IVH2), 2 copies

Evidence: biological system reconstruction evidence based on paralogy evidence used in manual assertion (ECO:0005546)
References: PMID 25027557, PMID 37485372

Complex: FOXP4 transcription factor homodimer
Complex Portal accession: CPX-8807

Transcriptional regulator with a role in the development of the central nervous system, regulating transcription of genes involved in early neuronal development mainly through transcriptional repression.

Properties: Forms an intertwined, domain-swapped dimer in the absence of DNA. FOXP dimers can bind two separate DNA sites.

Gene Ontology: core promoter sequence-specific DNA binding (GO:0001046); negative regulation of DNA-templated transcription (GO:0045892); DNA-binding transcription factor activity, RNA polymerase II-specific (GO:0000981); transcription regulator complex (GO:0005667); nucleus (GO:0005634)